PAT1 (SGD:S000000673)
Organism: Saccharomyces cerevisiae S288C
Type: Gene Ontology causal activity model

Annotated activities:
- PAT1 has RNA binding [PMID 25035297]
- PAT1 has chromatin binding [PMID 23706738]
- PAT1 has mRNA binding [PMID 23222640]
- PAT1 acts in negative regulation of translational initiation [PMID 20832728]
- PAT1 acts in P-body assembly (part of cellular response to glucose starvation) [PMID 18981231]
- PAT1 acts in deadenylation-dependent decapping of nuclear-transcribed mRNA [PMID 10913177]
- PAT1 acts in regulation of translational initiation [PMID 10779343]
- PAT1 acts in formation of translation preinitiation complex [PMID 20832728]
- PAT1 has protein binding; input NOT3 [PMID 26952104]
- PAT1 has protein binding; input NOT5 [PMID 26952104]
Other statements:
- PAT1 (located in P-body) [PMID 12730603]
- PAT1 (located in cytoplasm) [PMID 22842922]
- PAT1 (located in cytoplasmic stress granule) [PMID 23222640]
- PAT1 (located in kinetochore) [PMID 23893485]
- PAT1 (located in nucleus) [PMID 23706738]
- PAT1 (part of Lsm1-7-Pat1 complex) [PMID 24139796]
- PAT1 (part of cytosolic small ribosomal subunit) [PMID 10779343]